hsa-miR-943
Homo sapiens, miRTarBase

Content: experimentally tested microRNA to target interactions; genes are those of the organism named

Weak evidence from CLASH, PMID 23622248 (1):
RAD1

Weak evidence from HITS-CLIP, PMID 19536157 (5):
APOL6, MED7, MTMR6, SLC25A33, VCPIP1

Weak evidence from HITS-CLIP, PMID 21572407 (1):
- TRPV2 (transient receptor potential cation channel subfamily V member 2)

Weak evidence from HITS-CLIP, PMID 23313552 (1):
- THAP6 (THAP domain containing 6)

Weak evidence from HITS-CLIP, PMID 23824327 (7):
- DAAM2 (dishevelled associated activator of morphogenesis 2)
- BROX (BRO1 domain and CAAX motif containing)
- LHFPL2 (LHFPL tetraspan subfamily member 2)
- SHPK (sedoheptulokinase)
- SLC6A6 (solute carrier family 6 member 6)
- GABRB2 (gamma-aminobutyric acid type A receptor subunit beta2)
- RANBP2 (RAN binding protein 2)

Weak evidence from HITS-CLIP, PMID 24906430 (1):
MCM8

Weak evidence from HITS-CLIP, PMID 27418678 (3):
- AKR7A2 (aldo-keto reductase family 7 member A2)
- HSBP1 (heat shock factor binding protein 1)
- RAI1 (retinoic acid induced 1)

Weak evidence from HITS-CLIP, PMID 28735896 (1):
TULP4

Weak evidence from PAR-CLIP, HITS-CLIP, PMID 21572407 (1):
- USP48 (ubiquitin specific peptidase 48)

Weak evidence from PAR-CLIP, PMID 20371350 (6):
SKI, FLVCR1, SRP9, MKNK2, RACGAP1, HNRNPA0

Weak evidence from PAR-CLIP, PMID 21572407 (5):
EGLN1, HHLA1, GABPA, FOXC1, GATA6

Weak evidence from PAR-CLIP, PMID 22012620 (4):
- CILK1 (ciliogenesis associated kinase 1)
- ZDHHC15 (zDHHC palmitoyltransferase 15)
- DBN1 (drebrin 1)
- FEZ2 (fasciculation and elongation protein zeta 2)

Weak evidence from PAR-CLIP, PMID 22100165 (10):
ANTXR2, CADM2, CASP5, CMTM4, FGF1, NDOR1, ST8SIA5, SULF2, ZNF525, ZNF701

Weak evidence from PAR-CLIP, PMID 22291592 (3):
- ZNF576 (zinc finger protein 576)
- DDR2 (discoidin domain receptor tyrosine kinase 2)
- AKR1B10 (aldo-keto reductase family 1 member B10)

Weak evidence from PAR-CLIP, PMID 23446348 (5):
CALM2 ESCO2 LSM14A TBX20 ZNF268

Weak evidence from PAR-CLIP, PMID 23592263 (3):
- SF3B3 (splicing factor 3b subunit 3)
- CAD (carbamoyl-phosphate synthetase 2, aspartate transcarbamylase, and dihydroorotase)
- YARS1 (tyrosyl-tRNA synthetase 1)

Weak evidence from PAR-CLIP, PMID 24398324 (1):
PLAGL2
